# NCOA4 (nuclear receptor coactivator 4)

Organism: Homo sapiens
Source: TRRUST v2
Content: regulatory links found by sentence-based text mining and checked by hand

Activated targets (2):
- AR (androgen receptor): PMID 16110473, 18156210
- KLK3 (kallikrein related peptidase 3): PMID 18649734

Targets, direction not stated (1):
- TFF1 (trefoil factor 1): PMID 15772083
